Kinetic measurements of one enzymatic reaction
Rattus norvegicus: kynurenine---oxoglutarate transaminase (EC 2.6.1.7), Kyat1 (Q08415). Source: Measurement of rat brain kynurenine aminotransferase at physiological kynurenine concentrations (PMID 2072101).
  forward direction; tissue brain; inhibited by 2-Aminooxyacetic acid; rate law Inhibition; pH 8, 37 °C; concentration(L-Kynurenine) 2e-06 M, Ki(2-Aminooxyacetic acid) 5e-06 M, concentration(2-Aminooxyacetic acid) 0 to 0.0005 M, concentration(2-Oxoglutarate) 0.001 M
  forward direction; tissue brain; rate law Michaelis-Menten; pH 8, 37 °C; concentration(2-Oxoglutarate) 0.0001 to 0.001 M, concentration(L-Kynurenine) 2e-06 M, Km(2-Oxoglutarate) 0.00015 M
  forward direction; tissue brain; rate law Michaelis-Menten; pH 8, 37 °C; concentration(L-Kynurenine) 2e-06 to 2e-05 M, concentration(2-Oxoglutarate) 0.001 M, Km(L-Kynurenine) 1.7e-05 M
Rattus norvegicus: kynurenine---oxoglutarate transaminase (EC 2.6.1.7), Kyat1 (Q08415). Source: Identification of a mitochondrial form of kynurenine aminotransferase/glutamine transaminase K from rat brain (PMID 7796908).
  forward direction; tissue brain; cofactor Pyridoxal phosphate
Rattus norvegicus: kynurenine---oxoglutarate transaminase (EC 2.6.1.7), Aadat (Q64602). Source: Cloning and functional expression of a soluble form of kynurenine/alpha- aminoadipate aminotransferase from rat kidney (PMID 7493966).
  forward direction; tissue kidney; cofactor Pyridoxal phosphate

Reaction: 2-Oxoglutarate + L-Kynurenine <-> H2O + L-Glutamate + Kynurenate (SABIO-RK)